# 3'-dehydrocarminate deglycosidase
EC 4.1.99.28
Class: Lyases > Carbon-carbon lyases > Other carbon-carbon lyases
Systematic name: 3'-dehydrocarminate lyase (kermesate-forming)
Also called: carBC (gene names)

## Reaction
- 3'-dehydrocarminate = 1,5-anhydro-D-erythro-hex-1-en-3-ulose + kermesate

## Reactions in KEGG
- 3'-Dehydrocarminate <=> 1,5-Anhydro-D-erythro-hex-1-en-3-ulose + Kermesate (R13184)

## Substrates
- 3'-dehydrocarminate

## Products
- 1,5-anhydro-D-erythro-hex-1-en-3-ulose; kermesate

## Comment
- Requires Mg2+. This enzyme, isolated from the bacterium Microbacterium 5-2b, participates in a carminate degradation pathway. Following the activity of EC 1.1.3.50, C-glycoside oxidase, it cleaves the C---C bond in 3'-dehydrocarminate. The sugar moiety is released lacking a hydroxyl at position 1, and containing a double bond between C-1 and C-2. The enzyme shows weak activity with other 3'-dehydro-C-glucosides.

## Orthologs
- 3'-dehydrocarminate deglycosidase (carB, K26912)

## History
- EC 4.1.99.28 created 2023

## References
- Mori T et al. C-Glycoside metabolism in the gut and in nature: Identification, characterization, structural analyses and distribution of C-C bond-cleaving enzymes. Nat Commun 12:6294 (2021) PMID:34728636
